Pathway: L-threonine degradation via oxydo-reductase pathway
Organism: Bacillus velezensis (strain DSM 23117 / BGSC 10A6 / LMG 26770 / FZB42) (Bacillus amyloliquefaciens subsp. plantarum)

Class: Amino-acid degradation

Sub-pathway: glycine from L-threonine
Step 1 of 2: L-threonine 3-dehydrogenase, gene tdh (RBAM_016830), UniProt A7Z4X0, EC 1.1.1.103
  L-threonine + NAD(+) = (2S)-2-amino-3-oxobutanoate + NADH + H(+) [RHEA:13161]
  Cofactors: Zn(2+)
  Location: Cytoplasm
  Evidence for the pathway: by sequence model
